Caption: Steroidogenesis metabolic pathway of cholesterol biosynthesis to active steroids. Enrichment analysis showed pathway impact value p < 0.05
Paper: Patterns of chemical diversity in the marine ascidian Phallusia spp.: anti-tumor activity and metabolic pathway inhibiting steroid biosynthesis. Satheesh Kumar Palanisamy, et al. 3 Biotech. 2018 May;8(5):251. PMC5945559, F6
Pathway figure: Steroidogenesis metabolic pathway of cholesterol biosynthesis to active steroids
